Text mining of the figure suggests these Homo sapiens genes: WDTC1, CMPK2, BRAP, MFAP1, TXN, ADK, NT5E, ADA, APRT, CFD, PNP, TKFC

Caption: Cordyceps militaris adenine metabolic pathway. Abbreviations for different enzymes: ADA adenosine deaminase, ADE adenine deaminase, ADEK adenylate kinase, ADK adenosine kinase, ADN adenosine nucleosidase, AMPD, AMP deaminase, APRT adenine phosphoribosytransferase, DADK deoxyadenylate kinase, DAK deoxyadenosine kinase, NDK nucleoside-diphosphate kinase, NT5E, 5′-nucleotidase, PK pyruvate kinase, PNP purine nucleoside phosphorylase, 3’-RNR, ribonucleotide triphosphate reductase. The dashed lines exhibit metabolic pathways present in other organisms but absent in Cordyceps militaris (Zheng et al. )
Paper: Cordycepin: A Biotherapeutic Molecule from Medicinal Mushroom. Mohammad Soltani, et al. Biology of Macrofungi. 2018 :319-349. PMC7123108, Fig. 16.2
Pathway figure: Cordyceps militaris adenine metabolic pathway
